Mbd2: innate immunity interactions
Curated in InnateDB. Organism: Mus musculus.

Tet2 interacts with Mbd2 (physical association). coimmunoprecipitation, dendritic cell, bone marrow, PMID 26287468